A molecular map in Homo sapiens.

Steps:
1. E1 [cell] + Ub [cell] + ATP [cell] => E1 {ubiquitinated} [cell] + AMP [cell] + PPi [cell]
2. E2 [cell] + E1 {ubiquitinated} [cell] => E2 {ubiquitinated} [cell] + E1 [cell]
3. E1 {ubiquitinated} [cell] => (degraded)
4. E1 [cell] => (degraded)
5. Cul2 ubiquitin ligase:substrate (ELOB:ZYG11B:NEDD8:ELOC:RBX1:CUL2:ubit_traget) [cell] + E2 {ubiquitinated} [cell] => Cul2 ubiquitin ligase:N8:E2-Ub:substrate (RBX1:ubit_traget:ZYG11B:NEDD8:ELOC:CUL2:E2 {ubiquitinated}:ELOB) [cell] (association)
6. E2 {ubiquitinated} [cell] => (degraded)
7. Cul2 ubiquitin ligase:N8:Orf10:substrate (NEDD8:Orf10:RBX1:CUL2:ELOC:ELOB:ZYG11B:ubit_traget) [cell] + E2 {ubiquitinated} [cell] => Cul2 ubiquitin ligase:N8:Orf10:E2-Ub:substrate (CUL2:NEDD8:E2 {ubiquitinated}:RBX1:ELOC:ELOB:Orf10:ZYG11B:ubit_traget) [cell] (association)
8. Cul2 ubiquitin ligase:N8:E2-Ub:substrate (RBX1:ubit_traget:ZYG11B:NEDD8:ELOC:CUL2:E2 {ubiquitinated}:ELOB) [cell] => Cul2 ubiquitin ligase:substrate (ELOB:ZYG11B:NEDD8:ELOC:RBX1:CUL2:ubit_traget) [cell] + E2 {ubiquitinated} [cell] (dissociation)
9. Cul2 ubiquitin ligase:N8:E2-Ub:substrate (RBX1:ubit_traget:ZYG11B:NEDD8:ELOC:CUL2:E2 {ubiquitinated}:ELOB) [cell] => Cul2 ubiquitin ligase:N8:E2:substrate-Ub (NEDD8:ELOB:CUL2:ELOC:ZYG11B:RBX1:ubit_traget {ubiquitinated}:E2) [cell]
10. Cul2 ubiquitin ligase:substrate (ELOB:ZYG11B:NEDD8:ELOC:RBX1:CUL2:ubit_traget) [cell] + E2 [cell] => Cul2 ubiquitin ligase:N8:E2:substrate (ZYG11B:CUL2:ELOB:ELOC:RBX1:NEDD8) [cell] (association)
11. Cul2 ubiquitin ligase:N8:E2:substrate (ZYG11B:CUL2:ELOB:ELOC:RBX1:NEDD8) [cell] => E2 [cell] + Cul2 ubiquitin ligase:substrate (ELOB:ZYG11B:NEDD8:ELOC:RBX1:CUL2:ubit_traget) [cell] (dissociation)
12. E2 [cell] => (degraded)
13. Cul2 ubiquitin ligase:N8:Orf10:substrate (NEDD8:Orf10:RBX1:CUL2:ELOC:ELOB:ZYG11B:ubit_traget) [cell] + E2 [cell] => Cul2 ubiquitin ligase:N8:Orf10:0E2:substrate (ZYG11B:RBX1:CUL2:ELOB:E2:NEDD8:ELOC:Orf10:ubit_traget) [cell] (association)
14. Cul2 ubiquitin ligase:N8:Orf10:0E2:substrate (ZYG11B:RBX1:CUL2:ELOB:E2:NEDD8:ELOC:Orf10:ubit_traget) [cell] => Cul2 ubiquitin ligase:N8:Orf10:substrate (NEDD8:Orf10:RBX1:CUL2:ELOC:ELOB:ZYG11B:ubit_traget) [cell] + E2 [cell] (dissociation)
15. Cul2 ubiquitin ligase:N8:E2:substrate-Ub (NEDD8:ELOB:CUL2:ELOC:ZYG11B:RBX1:ubit_traget {ubiquitinated}:E2) [cell] => Cul2 ubiquitin ligase:N8:substrate-Ub (CUL2:ZYG11B:ELOC:ELOB:ubit_traget {ubiquitinated}:NEDD8:RBX1) [cell] + E2 [cell] (dissociation)
16. Cul2 ubiquitin ligase:N8:substrate-Ub (CUL2:ZYG11B:ELOC:ELOB:ubit_traget {ubiquitinated}:NEDD8:RBX1) [cell] => Cul2 ubiquitin ligase:N8 (RBX1:CUL2:NEDD8:ZYG11B:ELOC:ELOB) [cell] + ubit_traget {ubiquitinated} [cell] (dissociation)
17. ubit_traget {ubiquitinated} [cell] => (degraded) (catalysed by 26S-proteasom [cell])
18. ubit_traget {ubiquitinated} [cell] => ubit_traget [cell] (catalysed by DUB [cell])
19. ubit_traget [cell] + Cul2 ubiquitin ligase (CUL2:ZYG11B:ELOC:ELOB:RBX1) [cell] => Cul2 ubiquitin ligase:substrate (CUL2:ELOC:ELOB:RBX1:ubit_traget:ZYG11B) [cell] (association)
20. Cul2 ubiquitin ligase:Orf10 (RBX1:CUL2:ELOB:Orf10:ELOC:ZYG11B) [cell] + ubit_traget [cell] => Cul2 ubiquitin ligase:Orf10:substrate (ELOC:Orf10:CUL2:ZYG11B:ELOB:ubit_traget:RBX1) [cell] (association)
21. Cul2 ubiquitin ligase:substrate (CUL2:ELOC:ELOB:RBX1:ubit_traget:ZYG11B) [cell] => Cul2 ubiquitin ligase (CUL2:ZYG11B:ELOC:ELOB:RBX1) [cell] + ubit_traget [cell] (dissociation)
22. NEDD8:UBE2M [cell] + Cul2 ubiquitin ligase:substrate (CUL2:ELOC:ELOB:RBX1:ubit_traget:ZYG11B) [cell] => Cul2 ubiquitin ligase:substrate (ELOB:ZYG11B:NEDD8:ELOC:RBX1:CUL2:ubit_traget) [cell] + UBE2M [cell] (association; Ref: (1) Neddylation: https://doi.org/10.1182/blood-2018-02-829051 (2) Ordering of events (here neddylation before E2 binding): https://doi.org/10.1593/neo.06520)
23. Cul2 ubiquitin ligase (CUL2:ZYG11B:ELOC:ELOB:RBX1) [cell] + Orf10 [cell] => Cul2 ubiquitin ligase:Orf10 (RBX1:CUL2:ELOB:Orf10:ELOC:ZYG11B) [cell] (association; Ref: https://dx.doi.org/10.1101/2020.03.22.002386 Remark: Orf10 might also already bind toZyg11B befpr assembly of the Cul2 ubiquitine ligase)
24. Cul2 ubiquitin ligase (CUL2:ZYG11B:ELOC:ELOB:RBX1) [cell] => RBX1:CUL2 [cell] + Zyg11B:EloBC (ELOB:ELOC:ZYG11B) [cell] (dissociation)
25. Cul2 ubiquitin ligase:Orf10 (RBX1:CUL2:ELOB:Orf10:ELOC:ZYG11B) [cell] => Orf10 [cell] + Cul2 ubiquitin ligase (CUL2:ZYG11B:ELOC:ELOB:RBX1) [cell] (dissociation)
26. Orf10 [cell] => (degraded)
27. Zyg11B:EloBC (ELOB:ELOC:ZYG11B) [cell] + RBX1:CUL2 [cell] => Cul2 ubiquitin ligase (CUL2:ZYG11B:ELOC:ELOB:RBX1) [cell] (association)
28. Zyg11B:EloBC (ELOB:ELOC:ZYG11B) [cell] => ELOC:ELOB [cell] + ZYG11B [cell] (dissociation)
29. ELOC:ELOB [cell] + ZYG11B [cell] => Zyg11B:EloBC (ELOB:ELOC:ZYG11B) [cell] (association)
30. ZYG11B [cell] => (degraded)
31. ELOC:ELOB [cell] => ELOB [cell] + ELOC [cell] (dissociation)
32. ELOB [cell] + ELOC [cell] => ELOC:ELOB [cell] (association)
33. ELOC [cell] => (degraded)
34. ELOB [cell] => (degraded)
35. RBX1:CUL2 [cell] => CUL2 [cell] + RBX1 [cell] (dissociation)
36. RBX1 [cell] => (degraded)
37. RBX1 [cell] + CUL2 [cell] => RBX1:CUL2 [cell] (association)
38. CUL2 [cell] => (degraded)
39. NAE:NEDD8 (NEDD8:UBA3:NAE1) [cell] + UBE2M [cell] => NEDD8:UBE2M [cell] (association; Ref: https://doi.org/10.1182/blood-2018-02-829051)
40. UBE2M [cell] => (degraded)
41. Cul2 ubiquitin ligase:Orf10:substrate (ELOC:Orf10:CUL2:ZYG11B:ELOB:ubit_traget:RBX1) [cell] + NEDD8:UBE2M [cell] => Cul2 ubiquitin ligase:N8:Orf10:substrate (NEDD8:Orf10:RBX1:CUL2:ELOC:ELOB:ZYG11B:ubit_traget) [cell] + UBE2M [cell] (association)
42. Cul2 ubiquitin ligase:Orf10:substrate (ELOC:Orf10:CUL2:ZYG11B:ELOB:ubit_traget:RBX1) [cell] => Cul2 ubiquitin ligase:Orf10 (RBX1:CUL2:ELOB:Orf10:ELOC:ZYG11B) [cell] + ubit_traget [cell] (dissociation)
43. Cul2 ubiquitin ligase:N8 (RBX1:CUL2:NEDD8:ZYG11B:ELOC:ELOB) [cell] => Cul2 ubiquitin ligase (CUL2:ZYG11B:ELOC:ELOB:RBX1) [cell] (catalysed by CSN5 [cell])
44. Cul2 ubiquitin ligase:N8:Orf10:E2-Ub:substrate (CUL2:NEDD8:E2 {ubiquitinated}:RBX1:ELOC:ELOB:Orf10:ZYG11B:ubit_traget) [cell] => Cul2 ubiquitin ligase:N8:Orf10:substrate (NEDD8:Orf10:RBX1:CUL2:ELOC:ELOB:ZYG11B:ubit_traget) [cell] + E2 {ubiquitinated} [cell] (dissociation)
45. Cul2 ubiquitin ligase:N8:Orf10:E2-Ub:substrate (CUL2:NEDD8:E2 {ubiquitinated}:RBX1:ELOC:ELOB:Orf10:ZYG11B:ubit_traget) [cell] => Cul2 ubiquitin ligase:N8:Orf10:E2:substrate-Ub (ELOB:ZYG11B:ELOC:E2:NEDD8:ubit_traget {ubiquitinated}:Orf10:CUL2:RBX1) [cell]
46. E1 gene [nucleus] => E1 mRNA [cell] (transcription)
47. E1 mRNA [cell] => E1 [cell] (translation)
48. E1 mRNA [cell] => (degraded)
49. E2 gene [nucleus] => E2 mRNA [cell] (transcription)
50. E2 mRNA [cell] => (degraded)
51. E2 mRNA [cell] => E2 [cell] (translation)
52. ELOB gene [nucleus] => ELOB mRNA [cell] (transcription)
53. ELOB mRNA [cell] => (degraded)
54. ELOB mRNA [cell] => ELOB [cell] (translation)
55. ELOC gene [nucleus] => ELOC mRNA [cell] (transcription)
56. ELOC mRNA [cell] => (degraded)
57. ELOC mRNA [cell] => ELOC [cell] (translation)
58. ZYG11B gene [nucleus] => ZYG11B mRNA [cell] (transcription)
59. ZYG11B mRNA [cell] => (degraded)
60. ZYG11B mRNA [cell] => ZYG11B [cell] (translation)
61. RBX1 gene [nucleus] => RBX1 mRNA [cell] (transcription)
62. RBX1 mRNA [cell] => RBX1 [cell] (translation)
63. RBX1 mRNA [cell] => (degraded)
64. CUL2 gene [nucleus] => CUL2 mRNA [cell] (transcription)
65. CUL2 mRNA [cell] => CUL2 [cell] (translation)
66. CUL2 mRNA [cell] => (degraded)
67. Orf10 (+)ss sgmRNA [cell] => Orf10 [cell] (translation)
68. Orf10 (+)ss sgmRNA [cell] => (degraded)
69. DUB gene [nucleus] => DUB mRNA [cell] (transcription)
70. DUB mRNA [cell] => (degraded)
71. DUB mRNA [cell] => DUB [cell] (translation)
72. DUB [cell] => (degraded)
73. Cul2 ubiquitin ligase:N8:Orf10:substrate-Ub (ubit_traget {ubiquitinated}:Orf10:ELOB:ELOC:RBX1:ZYG11B:CUL2:NEDD8) [cell] => Cul2 ubiquitin ligase:N8:Orf10 (NEDD8:CUL2:ELOC:Orf10:ZYG11B:ELOB:RBX1) [cell] + ubit_traget {ubiquitinated} [cell] (dissociation)
74. Cul2 ubiquitin ligase:N8:Orf10 (NEDD8:CUL2:ELOC:Orf10:ZYG11B:ELOB:RBX1) [cell] => Cul2 ubiquitin ligase:Orf10 (RBX1:CUL2:ELOB:Orf10:ELOC:ZYG11B) [cell] (catalysed by CSN5 [cell])
75. NEDD8 gene [nucleus] => NEDD8 mRNA [cell] (transcription)
76. NEDD8 mRNA [cell] => (degraded)
77. NEDD8 mRNA [cell] => NEDD8 [cell] (translation)
78. NEDD8 [cell] + NAE (UBA3:NAE1) [cell] => NAE:NEDD8 (NEDD8:UBA3:NAE1) [cell] (association; Ref: https://doi.org/10.1182/blood-2018-02-829051)
79. NEDD8 [cell] => (degraded)
80. NAE1 gene [nucleus] => NAE1 mRNA [cell] (transcription)
81. NAE1 mRNA [cell] => NAE1 [cell] (translation)
82. NAE1 mRNA [cell] => (degraded)
83. NAE1 [cell] + UBA3 [cell] => NAE (UBA3:NAE1) [cell] (association)
84. NAE1 [cell] => (degraded)
85. NAE (UBA3:NAE1) [cell] => NAE1 [cell] + UBA3 [cell] (dissociation)
86. NAE (UBA3:NAE1) [cell] + Pevonedistat [cell] => NAE:Pevonedistat (NAE1:UBA3:Pevonedistat) [cell] (association; Ref: https://doi.org/10.1182/blood-2018-02-829051)
87. UBA3 [cell] => (degraded)
88. NAE:Pevonedistat (NAE1:UBA3:Pevonedistat) [cell] => Pevonedistat [cell] + NAE (UBA3:NAE1) [cell] (dissociation; Ref: https://doi.org/10.1182/blood-2018-02-829051)
89. UBA3 gene [nucleus] => UBA3 mRNA [cell] (transcription)
90. UBA3 mRNA [cell] => UBA3 [cell] (translation)
91. UBA3 mRNA [cell] => (degraded)
92. UBE2M gene [nucleus] => UBE2M mRNA [cell] (transcription)
93. UBE2M mRNA [cell] => UBE2M [cell] (translation)
94. UBE2M mRNA [cell] => (degraded)
95. CSN5 [cell] => (degraded) (Note: As the signalosome is a mult-protein complex, this is a complex degradation process.)
96. (synthesis) => CSN5 [cell] (Note: As the signalosome is a mult-protein complex, this is a complex synthesis process.)
97. 26S-proteasom [cell] => (degraded) (Note: As the proteasome is a mult-protein complex, this is a complex degradation process.)
98. (synthesis) => 26S-proteasom [cell] (Note: As the proteasome is a mult-protein complex, this is a complex synthesis process.)

Genes: ELOC, ELOB, NEDD8, UBA3, NAE1, UBE2M, ZYG11B, RBX1, CUL2, UBA7, ZUP1

Small molecules and drugs: Pevonedistat, Ub, ATP, AMP, PPi

Map: Orf10 Cul2 pathway
COVID-19 Disease Map.
Authors: Jan Hasenauer, ICB Helmholtz Center Munich, Munich, Germany Leonard Schmiester, Helmholtz Zentrum München, Munich, Germany